LRRK1 (Homo sapiens): relations recorded in Comparative Toxicogenomics Database
Pathway Commons computed the links between genes from records about chemicals. Many just mean that two genes share a chemical or a treatment in the cited papers.

LRRK1 has its expression controlled by NOG [PMID 27188386].
LRRK1 has its state changed by ABCC1 [PMID 12018890, 23052202, 26598702]; AQP7 [PMID 11972053, 32406909]; AQP9 [PMID 11972053, 15336539, 16968895, 19100828, 19341753, 23563754 and 3 more]; AS3MT [PMID 28537708, 32406909]; CSF3 [PMID 22940758, 26598702]; CTSL [PMID 23968587, 32406909]; GSTO1 [PMID 16930657, 32406909]; PNP [PMID 12928150, 19248796, 32406909]; SLC2A1 [PMID 17064664, 26598702]; SLCO1B1 [PMID 16479312, 32406909].
LRRK1 is affected by 4,4'-sulfonyldiphenol [PMID 31601247]; Aflatoxin B2 alpha [PMID 30157460]; Arsenic [PMID 25304211]; Arsenic Trioxide [PMID 20458559, 26598702]; all-trans-retinoic acid [PMID 23724009, 33167477]; arsenite(3-) [PMID 32406909]; benzo[a]pyrene [PMID 19770486, 22316170, 27901495]; benzo[e]pyrene [PMID 30157460]; bisphenol A [PMID 31601247]; butanal [PMID 26079696]; calcitriol [PMID 21592394]; dorsomorphin [PMID 27188386]; entinostat [PMID 26272509, 27188386]; formaldehyde [PMID 23649840]; fulvestrant [PMID 31601247]; methapyrilene [PMID 30157460]; nickel sulfate [PMID 22714537]; perfluorohexanesulfonic acid [PMID 25812627]; perfluorooctane-1-sulfonic acid [PMID 25812627]; perfluorooctanoic acid [PMID 25812627]; testosterone [PMID 21592394]; urethane [PMID 28818685]; valproic acid [PMID 25979313].
LRRK1 is in a complex with G3BP1.